Glycan: (Gal)4 (GlcNAc)6 (LFuc)1 (Man)3 (Neu5Ac)4
KEGG glycan G06340

Properties
Mass: 3683.4
Composition: (Gal)4 (GlcNAc)6 (LFuc)1 (Man)3 (Neu5Ac)4

Cross-references
CCSD
GlyTouCan: G64857LW
JCGGDB: JCGG-STR012387
